3-O-[beta-D-GalNAc-(1->3)-beta-D-GlcNAc-(1->4)-(O-6-P-alpha-D-Man)]-Thr-[protein] (cpd42435) in ModelSEED biochemistry

Formed in:
- ATP + 3-O-[beta-D-GalNAc-(1->3)-beta-D-GlcNAc-(1->4)-alpha-D-Man]-L-Thr-[protein] <=> ADP + H+ + 3-O-[beta-D-GalNAc-(1->3)-beta-D-GlcNAc-(1->4)-(O-6-P-alpha-D-Man)]-Thr-[protein] (rxn53338)
Consumed in:
- CDP-ribitol + 3-O-[beta-D-GalNAc-(1->3)-beta-D-GlcNAc-(1->4)-(O-6-P-alpha-D-Man)]-Thr-[protein] <=> CMP + H+ + 3-O-[Rib-ol-P-3-beta-D-GalNAc-(1->3)-beta-D-GlcNAc-(1->4)-(O-6-P-alpha-D-Man)]-Thr-[protein] (rxn50519)